Pathway: polypeptide chain elongation
Organism: Mesomycoplasma hyopneumoniae (strain J / ATCC 25934 / NCTC 10110) (Mycoplasma hyopneumoniae)

Class: Protein biosynthesis

Member: Elongation factor P, gene efp (MHJ_0425), UniProt Q4A9R0
  Location: Cytoplasm
  Function: Involved in peptide bond synthesis. Stimulates efficient translation and peptide-bond synthesis on native or reconstituted 70S ribosomes in vitro. Probably functions indirectly by altering the affinity of the ribosome for aminoacyl-tRNA, thus increasing their reactivity as acceptors for peptidyl transferase.
  Evidence for the pathway: by sequence model
